eugenol O-beta-D-xylopyranosyl-(1->6)-O-beta-D-glucopyranoside (cpd31519) in ModelSEED biochemistry

formula C21H30O11, charge 0, mass 458.461; SMILES C=CCc1ccc(O[C@@H]2O[C@H](CO[C@@H]3OC[C@@H](O)[C@H](O)[C@H]3O)[C@@H](O)[C@H](O)[C@H]2O)c(OC)c1; InChIKey FSCNUJMKSQHQSY-OSLYEKKFSA-N

Synonyms: eugenol beta-primeveroside; eugenyl 6-O-beta-D-xylopyranosyl-1-beta-D-glucopyranoside; eugenyl-GX; sasanquin

MetaCyc CPD-14737

Formed in:
- Eugenol + beta-Primeverose => H2O + eugenol O-beta-D-xylopyranosyl-(1->6)-O-beta-D-glucopyranoside (rxn48341)
- UDP-xylose + eugenyl-O-beta-D-glucopyranoside <=> UDP + H+ + eugenol O-beta-D-xylopyranosyl-(1->6)-O-beta-D-glucopyranoside (rxn60359)
Consumed in:
- UDP-glucose + eugenol O-beta-D-xylopyranosyl-(1->6)-O-beta-D-glucopyranoside <=> UDP + H+ + eugenol 2-O-beta-D-glucopyranosyl-(1 -> 2)-[O-beta-D-xylopyranosyl-(1 -> 6)]-O-beta-D-glucopyranoside (rxn59592)